Alternate Carbon Metabolism in Escherichia coli DH5[alpha] (part 1 of 2)
Subsystem of iEC1368_DH5a, a genome-scale metabolic model of Escherichia coli DH5[alpha]. It holds 199 reactions and 176 genes.
The model file names no subsystems; reactions are grouped by the subsystem or pathway that their identifiers have in BiGG, VMH, KEGG or MetaCyc, so a group may be only a fragment of its pathway.

1. Arabinose-5-phosphate isomerase (A5PISO), EC 5.3.1.13
   D-Ribulose 5-phosphate <=> D-Arabinose 5-phosphate  (cytosol)
   Genes: KdsD or GutQ
   Rhea 23105, 23107; KEGG R01530; MetaNetX MNXR95132

2. N-acetylmuramate 6-phosphate hydrolase (ACM6PH), EC 4.2.1.126
   N-acetylmuramate 6-phosphate + H2O => N-Acetyl-D-glucosamine 6-phosphate + D-Lactate  (cytosol)
   Genes: MurQ
   Rhea 26411, 26410; KEGG R08555; MetaNetX MNXR95273

3. N-acetylglucosamine-6-phosphate deacetylase (AGDC), EC 3.5.1.25
   N-Acetyl-D-glucosamine 6-phosphate + H2O => Acetate + D-Glucosamine 6-phosphate  (cytosol)
   Genes: NagA
   Rhea 22936, 22938; KEGG R02059; MetaNetX MNXR95528

4. Glucosamine-6-phosphate deaminase (G6PDA), EC 3.5.99.6
   D-Glucosamine 6-phosphate + H2O => D-Fructose 6-phosphate + Ammonium  (cytosol)
   Genes: NagB
   KEGG R00765; MetaNetX MNXR99905

5. Allulose 6-phosphate epimerase (ALLULPE), EC 5.1.3.-
   Allulose 6-phosphate <=> D-Fructose 6-phosphate  (cytosol)
   Genes: AlsE
   KEGG R09031; MetaNetX MNXR95774

6. D-fructose 6-phosphate phosphatase (F6PP)
   D-Fructose 6-phosphate + H2O => D-Fructose + Phosphate  (cytosol)
   Genes: YbiV
   MetaNetX MNXR99077

7. Hexokinase (D-fructose:ATP) (HEX7), EC 2.7.1.1, 2.7.1.4
   ATP + D-Fructose => ADP + D-Fructose 6-phosphate + H+  (cytosol)
   Genes: Mak
   KEGG R00867; MetaNetX MNXR100614

8. Mannitol-1-phosphate 5-dehydrogenase (M1PD), EC 1.1.1.17
   D-Mannitol 1-phosphate + NAD+ <=> D-Fructose 6-phosphate + H+ + NADH  (cytosol)
   Genes: MtlD
   Rhea 19664, 19663; KEGG R02703; MetaNetX MNXR101311

9. Mannose-6-phosphate isomerase (MAN6PI), EC 5.3.1.8
   D-Mannose 6-phosphate <=> D-Fructose 6-phosphate  (cytosol)
   Genes: ManA
   KEGG R01819; MetaNetX MNXR101382

10. Sorbitol-6-phosphate dehydrogenase (SBTPD), EC 1.1.1.140
   NAD+ + D-Sorbitol 6-phosphate <=> D-Fructose 6-phosphate + H+ + NADH  (cytosol)
   Genes: SrlD
   Rhea 19840, 19839; KEGG R05607; MetaNetX MNXR104285

11. Xylose isomerase (XYLI2), EC 5.3.1.5
   D-Glucose <=> D-Fructose  (cytosol)
   Genes: XylA
   Rhea 28546, 28547; KEGG R00307; MetaNetX MNXR105254

12. N-acetylmannosamine 6-phosphate epimerase (AMANAPEr), EC 5.1.3.9
   N-Acetyl-D-mannosamine 6-phosphate <=> N-Acetyl-D-glucosamine 6-phosphate  (cytosol)
   Genes: NanE
   Rhea 25259, 25257; KEGG R02087; MetaNetX MNXR95804

13. N-Acetylneuraminate lyase (ACNML), EC 4.1.3.3
   N-Acetylneuraminate => N-Acetyl-D-mannosamine + Pyruvate  (cytosol)
   Genes: NanA
   Rhea 23297, 23298; KEGG R01811; MetaNetX MNXR95296

14. N-acetyl-D-mannosamine kinase (AMANK), EC 2.7.1.60
   N-Acetyl-D-mannosamine + ATP => N-Acetyl-D-mannosamine 6-phosphate + ADP + H+  (cytosol)
   Genes: NanK
   Rhea 25253, 25256; KEGG R02705; MetaNetX MNXR95805

15. 2-dehydro-3-deoxy-6-phosphogalactonate aldolase (DDPGALA), EC 4.1.2.21, 4.1.2.55
   2-Dehydro-3-deoxy-D-galactonate 6-phosphate <=> Glyceraldehyde 3-phosphate + Pyruvate  (cytosol)
   Genes: DgoA
   Rhea 24464, 24466; KEGG R01064; MetaNetX MNXR97220

16. Tagatose-bisphosphate aldolase (TGBPA), EC 4.1.2.40
   D-Tagatose 1,6-biphosphate <=> Dihydroxyacetone phosphate + Glyceraldehyde 3-phosphate  (cytosol)
   Genes: (KbaZ and KbaY) or (GatZ and GatY)
   Rhea 22949, 22950; KEGG R01069; MetaNetX MNXR104798

17. L-fuculose 1-phosphate aldolase (FCLPA), EC 4.1.2.17
   L-Fuculose 1-phosphate <=> Dihydroxyacetone phosphate + L-Lactaldehyde  (cytosol)
   Genes: YgbL or FucA
   Rhea 12934, 12936; KEGG R02262; MetaNetX MNXR99470

18. Glycerol-3-phosphate dehydrogenase (NADP) (G3PD2), EC 1.1.1.94
   Glycerol 3-phosphate + NADP+ <=> Dihydroxyacetone phosphate + H+ + NADPH  (cytosol)
   Genes: GpsA
   Rhea 11096, 11099; KEGG R00844; MetaNetX MNXR99877

19. Rhamnulose-1-phosphate aldolase (RMPA), EC 4.1.2.19
   L-Rhamnulose 1-phosphate <=> Dihydroxyacetone phosphate + L-Lactaldehyde  (cytosol)
   Genes: RhaD
   Rhea 19689, 19691; KEGG R02263; MetaNetX MNXR104043

20. Lactaldehyde dehydrogenase (LCADi), EC 1.2.1.22
   H2O + L-Lactaldehyde + NAD+ => 2 H+ + L-Lactate + NADH  (cytosol)
   Genes: AldA
   Rhea 14279, 14277; KEGG R01446; MetaNetX MNXR101018

21. Lacaldehyde reductase (S-propane-1,2-diol forming) (LCARS), EC 1.1.1.77
   H+ + L-Lactaldehyde + NADH <=> (S)-Propane-1,2-diol + NAD+  (cytosol)
   Genes: FucO
   Rhea 15936, 15935; KEGG R02258; MetaNetX MNXR95714

22. Alpha-amylase (AAMYL)
   1,4-alpha-D-glucan => Maltohexaose  (cytosol)
   Genes: AmyA
   MetaNetX MNXR95153

23. Amylomaltase (maltohexaose) (AMALT4), EC 2.4.1.25
   Maltose + Maltohexaose => D-Glucose + Maltoheptaose  (cytosol)
   Genes: MalQ
   MetaNetX MNXR95803

24. D-glucose O-acetyltransferase (GLCATr), EC 2.3.1.79
   Acetyl-CoA + D-Glucose <=> 6-Acetyl-D-glucose + CoA  (cytosol)
   Genes: Maa
   MetaNetX MNXR143129

25. Maltodextrin glucosidase (maltoheptaose) (MLTG5), EC 3.2.1.20
   H2O + Maltoheptaose => D-Glucose + Maltohexaose  (cytosol)
   Genes: MalZ
   MetaNetX MNXR101623

26. Maltodextrin glucosidase (maltohexaose) (MLTG4), EC 3.2.1.20
   H2O + Maltohexaose => D-Glucose + Maltopentaose  (cytosol)
   Genes: MalZ
   MetaNetX MNXR101622

27. Amylomaltase (maltopentaose) (AMALT3), EC 2.4.1.25
   Maltose + Maltopentaose => D-Glucose + Maltohexaose  (cytosol)
   Genes: MalQ
   MetaNetX MNXR95802

28. Maltodextrin phosphorylase (maltohexaose) (MLTP2), EC 2.4.1.1
   Maltohexaose + Phosphate <=> D-Glucose 1-phosphate + Maltopentaose  (cytosol)
   Genes: MalP
   Rhea 29683, 29684; MetaNetX MNXR101633

29. Maltodextrin phosphorylase (maltopentaose) (MLTP1), EC 2.4.1.1
   Maltopentaose + Phosphate <=> D-Glucose 1-phosphate + Maltotetraose  (cytosol)
   Genes: MalP
   Rhea 29650, 29647; MetaNetX MNXR101632

30. Maltodextrin phosphorylase (maltoheptaose) (MLTP3), EC 2.4.1.1
   Maltoheptaose + Phosphate <=> D-Glucose 1-phosphate + Maltohexaose  (cytosol)
   Genes: MalP
   MetaNetX MNXR101634

31. Phosphoglucomutase (PGMT), EC 5.4.2.2, 5.4.2.8, 5.4.2.5
   D-Glucose 1-phosphate <=> D-Glucose 6-phosphate  (cytosol)
   Genes: YqaB or Pgm
   KEGG R08639; MetaNetX MNXR102548

32. Fructoselysine phosphate deglycase (FRULYSDG)
   Fructoselysine Phosphate + H2O <=> D-Glucose 6-phosphate + L-Lysine  (cytosol)
   Genes: FrlB
   MetaNetX MNXR99653

33. Alpha,alpha-trehalose-phosphate synthase (UDP-forming) (TRE6PS), EC 2.4.1.15
   D-Glucose 6-phosphate + UDPglucose => H+ + Alpha,alpha'-Trehalose 6-phosphate + UDP  (cytosol)
   Genes: OtsA
   Rhea 18890, 18891; KEGG R00836, R06043; MetaNetX MNXR143415

34. Trehalose-6-phosphate hydrolase (TRE6PH), EC 3.2.1.93, 3.2.1.122
   H2O + Alpha,alpha'-Trehalose 6-phosphate => D-Glucose 6-phosphate + D-Glucose  (cytosol)
   Genes: TreC
   Rhea 23009, 23010; KEGG R06113, R00837; MetaNetX MNXR104925

35. Trehalose-phosphatase (TRE6PP), EC 3.1.3.12
   H2O + Alpha,alpha'-Trehalose 6-phosphate => Phosphate + Trehalose  (cytosol)
   Genes: OtsB
   Rhea 23420, 23423; KEGG R02778, R06228; MetaNetX MNXR104926

36. Alpha,alpha-trehalase (TREH), EC 3.2.1.28
   H2O + Trehalose => 2 D-Glucose  (cytosol)
   Genes: TreF
   Rhea 20868, 20869; KEGG R00010, R06103; MetaNetX MNXR95163

37. UDPglucose--hexose-1-phosphate uridylyltransferase (UGLT), EC 2.7.7.12
   Alpha-D-Galactose 1-phosphate + UDPglucose <=> D-Glucose 1-phosphate + UDPgalactose  (cytosol)
   Genes: GalT
   Rhea 13989, 13991; KEGG R00955; MetaNetX MNXR143436

38. UDPglucose 4-epimerase (UDPG4E), EC 5.1.3.2
   UDPglucose <=> UDPgalactose  (cytosol)
   Genes: GalE
   Rhea 22170, 22168; KEGG R00291; MetaNetX MNXR143428

39. Amylomaltase (maltotetraose) (AMALT2), EC 2.4.1.25
   Maltose + Maltotetraose => D-Glucose + Maltopentaose  (cytosol)
   Genes: MalQ
   MetaNetX MNXR95801

40. Maltodextrin glucosidase (maltopentaose) (MLTG3), EC 3.2.1.20, 3.2.1.74
   H2O + Maltopentaose => D-Glucose + Maltotetraose  (cytosol)
   Genes: MalZ
   MetaNetX MNXR101621

41. Maltodextrin glucosidase (maltotetraose) (MLTG2)
   H2O + Maltotetraose => D-Glucose + Maltotriose  (cytosol)
   Genes: MalZ
   MetaNetX MNXR101620

42. Amylomaltase (maltotriose) (AMALT1), EC 2.4.1.25
   Maltose + Maltotriose => D-Glucose + Maltotetraose  (cytosol)
   Genes: MalQ
   MetaNetX MNXR95800

43. Maltodextrin glucosidase (maltotriose) (MLTG1), EC 3.2.1.20
   H2O + Maltotriose => D-Glucose + Maltose  (cytosol)
   Genes: MalZ
   MetaNetX MNXR101619

44. Maltose O-acetyltransferase (MALTATr), EC 2.3.1.79
   Acetyl-CoA + Maltose <=> Acetyl-maltose + CoA  (cytosol)
   Genes: Maa
   KEGG R01556, R06251; MetaNetX MNXR101351

45. Alpha-amylase (periplasm) (AAMYLpp)
   1,4-alpha-D-glucan => Maltohexaose  (periplasm)
   Genes: MalS
   MetaNetX MNXR95153

46. Arbutin 6-phosphate glucohydrolase (AB6PGH), EC 3.2.1.86
   Arbutin 6-phosphate + H2O => D-Glucose 6-phosphate + Hydroquinone  (cytosol)
   Genes: BglA
   MetaNetX MNXR95165

47. Adenosine hydrolase (ADNUC), EC 3.2.2.8, 3.2.2.7, 3.2.2.1
   Adenosine + H2O => Adenine + D-Ribose  (cytosol)
   Genes: RihC
   Rhea 18672, 18671; KEGG R01245; MetaNetX MNXR95459

48. Ribokinase (RBK), EC 2.7.1.15
   ATP + D-Ribose => ADP + H+ + Alpha-D-Ribose 5-phosphate  (cytosol)
   Genes: RbsK
   MetaNetX MNXR103431

49. Phosphopentomutase (PPM), EC 5.4.2.7, 5.4.2.2
   Alpha-D-Ribose 1-phosphate <=> Alpha-D-Ribose 5-phosphate  (cytosol)
   Genes: YhfW or DeoB
   MetaNetX MNXR103115

50. Ribose 5-phosphate phosphatase (R5PP)
   H2O + Alpha-D-Ribose 5-phosphate => Phosphate + D-Ribose  (cytosol)
   Genes: YbiV
   MetaNetX MNXR103410

51. Alcohol dehydrogenase (glycerol) (ALCD19), EC 1.1.1.72, 1.1.1.21
   D-Glyceraldehyde + H+ + NADH <=> Glycerol + NAD+  (cytosol)
   Genes: FrmA
   Rhea 30029, 30027; KEGG R01036; MetaNetX MNXR95709

52. Glycerol kinase (GLYK), EC 2.7.1.30
   ATP + Glycerol => ADP + Glycerol 3-phosphate + H+  (cytosol)
   Genes: GlpK
   Rhea 21644, 21645; KEGG R00847; MetaNetX MNXR100348

53. Glycerol-3-phosphatase (G3PT), EC 3.1.3.2, 3.1.3.21
   Glycerol 3-phosphate + H2O => Glycerol + Phosphate  (cytosol)
   Genes: YbiV
   KEGG R00841; MetaNetX MNXR99894

54. Glycerol dehydrogenase (GLYCDx), EC 1.1.1.6
   Glycerol + NAD+ => Dihydroxyacetone + H+ + NADH  (cytosol)
   Genes: GldA
   Rhea 13770, 13772; KEGG R01034; MetaNetX MNXR100326

55. Dihydroxyacetone phosphotransferase (DHAPT), EC 2.7.1.121
   Dihydroxyacetone + Phosphoenolpyruvate => Dihydroxyacetone phosphate + Pyruvate  (cytosol)
   Genes: DhaK and DhaL and DhaM and PtsH and PtsI
   Rhea 18383, 18382; KEGG R01012; MetaNetX MNXR97364

56. Aldehyde dehydrogenase (phenylacetaldehyde, NAD) (ALDD19xr_copy1), EC 1.2.1.5, 1.2.1.39
   H2O + NAD+ + Phenylacetaldehyde <=> 2 H+ + NADH + Phenylacetic acid  (cytosol)
   Genes: FeaB
   Rhea 21392, 21395; KEGG R02536; MetaNetX MNXR95743

57. Phenylacetate-CoA ligase (PACCOAL), EC 6.2.1.30
   ATP + CoA + Phenylacetic acid => AMP + Phenylacetyl-CoA + Diphosphate  (cytosol)
   Genes: PaaK
   Rhea 20959, 20958; KEGG R02539; MetaNetX MNXR102315

58. Ring 1,2-phenylacetyl-CoA epoxidase (NADPH) (PACCOAE)
   H+ + NADPH + O2 + Phenylacetyl-CoA => H2O + NADP+ + Ring 1,2-epoxyphenylacetyl-CoA  (cytosol)
   Genes: PaaA and PaaB and PaaC and PaaD and PaaE
   MetaNetX MNXR102314

59. Ring 1,2-epoxyphenylacetyl-CoA isomerase (oxepin-CoA forming) (REPHACCOAI)
   Ring 1,2-epoxyphenylacetyl-CoA <=> 2-oxepin-2(3H)-ylideneacetyl-CoA  (cytosol)
   Genes: PaaG
   MetaNetX MNXR103993

60. Oxepin-CoA hydrolase/ 3-oxo-5,6-dehydrosuberyl-CoA semialdehyde dehydrogenase (NADP+) (OXCOAHDH)
   2-oxepin-2(3H)-ylideneacetyl-CoA + 2 H2O + NADP+ => 3-oxo-5,6-dehydrosuberyl-CoA + 2 H+ + NADPH  (cytosol)
   Genes: PaaZ
   Rhea 34875, 34876; MetaNetX MNXR102240

61. 3-oxo-5,6-dehydrosuberyl-CoA thiolase (OXDHCOAT), EC 2.3.1.223
   3-oxo-5,6-dehydrosuberyl-CoA + CoA => 2,3-dehydroadipyl-CoA + Acetyl-CoA  (cytosol)
   Genes: PaaG and PaaJ
   Rhea 34441, 34440; MetaNetX MNXR102241

62. 2,3-dehydroadipyl-CoA hydratase (DHACOAH), EC 4.2.1.17
   2,3-dehydroadipyl-CoA + H2O <=> (3S)-3-Hydroxyadipyl-CoA  (cytosol)
   Genes: PaaF
   Rhea 34864, 34866; MetaNetX MNXR97357

63. 3-hydroxyadipyl-CoA dehydrogenase (NAD+) (HADPCOADH3), EC 1.1.1.35, 1.1.1.157
   (3S)-3-Hydroxyadipyl-CoA + NAD+ <=> H+ + NADH + 3-Oxoadipyl-CoA  (cytosol)
   Genes: PaaH
   Rhea 34851, 34852; KEGG R06941; MetaNetX MNXR100555

64. Acetyl-CoA:acetoacetyl-CoA transferase (ACACCT), EC 2.8.3.9, 2.8.3.8
   Acetoacetate + Acetyl-CoA => Acetoacetyl-CoA + Acetate  (cytosol)
   Genes: AtoD and AtoA
   Rhea 27809, 27807; KEGG R01359; MetaNetX MNXR95193

65. Acetyl-CoA:butyrate-CoA transferase (BUTCT), EC 2.8.3.8
   Acetyl-CoA + Butyrate (n-C4:0) => Acetate + Butanoyl-CoA  (cytosol)
   Genes: AtoD and AtoA
   MetaNetX MNXR96217

66. Acetyl-CoA:hexanoate-CoA transferase (HXCT), EC 2.8.3.8
   Acetyl-CoA + Hexanoate (n-C6:0) => Acetate + Hexanoyl-CoA (n-C6:0CoA)  (cytosol)
   Genes: AtoD and AtoA
   MetaNetX MNXR100751

67. Aldehyde dehydrogenase (propanal, NADP) (ALDD3y)
   H2O + NADP+ + Propanal => 2 H+ + NADPH + Propionate (n-C3:0)  (cytosol)
   Genes: AldB
   MetaNetX MNXR95754

68. Acetate-CoA ligase (ADP-forming) (ACCOAL), EC 6.2.1.13
   ATP + CoA + Propionate (n-C3:0) => ADP + Phosphate + Propanoyl-CoA  (cytosol)
   Genes: Acs
   MetaNetX MNXR95221

69. Propanoyl-CoA: succinate CoA-transferase (PPCSCT), EC 2.8.3.1
   Propanoyl-CoA + Succinate => Propionate (n-C3:0) + Succinyl-CoA  (cytosol)
   Genes: ScpC
   MetaNetX MNXR103103

70. Propionate kinase (PPAKr), EC 2.7.2.15
   ADP + Propanoyl phosphate <=> ATP + Propionate (n-C3:0)  (cytosol)
   Genes: TdcD
   MetaNetX MNXR95897

71. Methylmalonyl-CoA mutase (MMM)
   Succinyl-CoA => (S)-Methylmalonyl-CoA  (cytosol)
   Genes: ScpA
   MetaNetX MNXR101660

72. Methylmalonyl-CoA decarboxylase (MMCD), EC 4.1.1.9, 4.1.1.41
   H+ + (S)-Methylmalonyl-CoA => CO2 + Propanoyl-CoA  (cytosol)
   Genes: ScpB
   Rhea 21398, 21397; KEGG R00923; MetaNetX MNXR101656

73. Phosphate acetyltransferase (PTA2), EC 2.3.1.8, 2.3.1.222
   Phosphate + Propanoyl-CoA => CoA + Propanoyl phosphate  (cytosol)
   Genes: Pta
   Rhea 28046, 28049; KEGG R00921; MetaNetX MNXR102416

74. Methylmalonyl-CoA epimerase (MME), EC 5.1.99.1
   (R)-Methylmalonyl-CoA <=> (S)-Methylmalonyl-CoA  (cytosol)
   Rhea 20556, 20555; KEGG R02765; MetaNetX MNXR101657

75. Methylmalonyl-CoA mutase (MMM2), EC 5.4.99.2
   Succinyl-CoA => (R)-Methylmalonyl-CoA  (cytosol)
   Genes: ScpA
   Rhea 22891, 22888; KEGG R00833; MetaNetX MNXR101661

76. Aldehyde dehydrogenase (butanal, NAD) (ALDD4)
   Butanal + H2O + NAD+ => Butyrate (n-C4:0) + 2 H+ + NADH  (cytosol)
   MetaNetX MNXR95755

77. Allose kinase (ALLK), EC 2.7.1.55
   D-Allose + ATP => ADP + D-Allose 6-phosphate + H+  (cytosol)
   Genes: AlsK
   KEGG R03576; MetaNetX MNXR95765

78. Allose 6-phosphate isomerase (ALLPI), EC 5.3.1.6
   D-Allose 6-phosphate <=> Allulose 6-phosphate  (cytosol)
   Genes: RpiB
   Rhea 28430, 28433; KEGG R09030; MetaNetX MNXR95766

79. Allantoate amidohydrolase (ALLTAMH), EC 3.5.3.9
   Allantoate + 2 H2O + 2 H+ => CO2 + 2 Ammonium + (-)-Ureidoglycolate  (cytosol)
   Genes: AllC
   Rhea 32279, 32281; MetaNetX MNXR95768

80. Ureidoglycolate dehydrogenase (URDGLYCD), EC 1.1.1.154, 1.1.1.350
   NAD+ + (-)-Ureidoglycolate => H+ + NADH + Oxalureate  (cytosol)
   Genes: AllD
   Rhea 15330, 15331; KEGG R02935; MetaNetX MNXR105152

81. Altronate hydrolase (ALTRH), EC 4.2.1.7
   D-Altronate => 2-Dehydro-3-deoxy-D-gluconate + H2O  (cytosol)
   Genes: UxaA
   Rhea 15959, 15960; KEGG R01540; MetaNetX MNXR138045

82. 2-dehydro-3-deoxygluconokinase (DDGLK), EC 2.7.1.45, 2.7.1.178
   2-Dehydro-3-deoxy-D-gluconate + ATP => 2-Dehydro-3-deoxy-D-gluconate 6-phosphate + ADP + H+  (cytosol)
   Genes: KdgK
   Rhea 14799, 14797; KEGG R01541; MetaNetX MNXR138209

83. L-arabinose isomerase (ARAI), EC 5.3.1.4, 5.3.1.5
   L-Arabinose <=> L-Ribulose  (cytosol)
   Genes: AraA
   MetaNetX MNXR95922

84. L-ribulokinase (L-ribulose) (RBK_L1), EC 2.7.1.16
   ATP + L-Ribulose => ADP + H+ + L-Ribulose 5-phosphate  (cytosol)
   Genes: AraB
   Rhea 22075, 22072; KEGG R02439; MetaNetX MNXR103433

85. L-ribulose-phosphate 4-epimerase (RBP4E), EC 5.1.3.4
   L-Ribulose 5-phosphate <=> D-Xylulose 5-phosphate  (cytosol)
   Genes: UlaF or YiaS or AraD
   Rhea 22370, 22371; KEGG R05850; MetaNetX MNXR103434

86. 3-hydroxycinnamate hydroxylase (3HCINNMH), EC 1.14.13.127
   3-hydroxycinnamic acid + H+ + NADH + O2 => 2,3-dihydroxicinnamic acid + H2O + NAD+  (cytosol)
   Genes: MhpA
   Rhea 27849, 27847; KEGG R06787; MetaNetX MNXR94893

87. 2,3-dihydroxycinnamate 1,2-dioxygenase (DHCINDO), EC 1.13.11.16
   2,3-dihydroxicinnamic acid + O2 => H+ + 2-hydroxy-6-ketononatrienedioate  (cytosol)
   Genes: MhpB
   KEGG R06788; MetaNetX MNXR97379

88. 2-hydroxy-6-ketononotrienedioate hydrolase (HKNTDH), EC 3.7.1.14
   H2O + 2-hydroxy-6-ketononatrienedioate => Fumarate + H+ + 2-Oxopent-4-enoate  (cytosol)
   Genes: MhpC
   MetaNetX MNXR138519

89. 2-oxopent-4-enoate hydratase (OP4ENH), EC 4.2.1.80
   H2O + 2-Oxopent-4-enoate => 4-Hydroxy-2-oxopentanoate  (cytosol)
   Genes: MhpD
   Rhea 22582, 22581; MetaNetX MNXR126136

90. 4-hydroxy-2-oxopentanoate aldolase (HOPNTAL), EC 4.1.3.39, 4.1.2.n4
   4-Hydroxy-2-oxopentanoate => Acetaldehyde + Pyruvate  (cytosol)
   Genes: MhpE
   KEGG R00750; MetaNetX MNXR100679

91. Aldehyde dehydrogenase (acetaldehyde, NAD) (ALDD2x), EC 1.2.1.3, 1.2.1.5
   Acetaldehyde + H2O + NAD+ => Acetate + 2 H+ + NADH  (cytosol)
   Genes: PuuC
   Rhea 25294, 25297; KEGG R00710; MetaNetX MNXR95749

92. Aldehyde dehydrogenase (acetaldehyde, NADP) (ALDD2y), EC 1.2.1.4, 1.2.1.-, 1.2.1.5
   Acetaldehyde + H2O + NADP+ => Acetate + 2 H+ + NADPH  (cytosol)
   Genes: AldB
   Rhea 25298, 25300; KEGG R00711; MetaNetX MNXR95750

93. 3-(3-hydroxy-phenyl)propionate hydroxylase (3HPPPNH), EC 1.14.13.127
   3-(3-hydroxy-phenyl)propionate + H+ + NADH + O2 => 3-(2,3-Dihydroxyphenyl)propanoate + H2O + NAD+  (cytosol)
   Genes: MhpA
   Rhea 24786, 24787; KEGG R06786; MetaNetX MNXR94903

94. 2,3-dihydroxypheylpropionate 1,2-dioxygenase (HPPPNDO), EC 1.13.11.16
   3-(2,3-Dihydroxyphenyl)propanoate + O2 => H+ + 2-Hydroxy-6-oxonona-2,4-diene-1,9-dioate  (cytosol)
   Genes: MhpB
   Rhea 23840, 23843; KEGG R04376; MetaNetX MNXR100695

95. 2-hydroxy-6-ketonona-2,4-dienedioic acid hydrolase (HKNDDH), EC 3.7.1.14
   H2O + 2-Hydroxy-6-oxonona-2,4-diene-1,9-dioate => H+ + 2-Oxopent-4-enoate + Succinate  (cytosol)
   Genes: MhpC
   MetaNetX MNXR138518

96. L-ascorbate 6-phosphate lactonase (ASCBPL), EC 3.1.1.-
   L-ascorbate-6-phosphate + H2O => 3-keto-L-gulonate-6-phosphate + H+  (cytosol)
   Genes: UlaG
   Rhea 28803, 28804; KEGG R07677; MetaNetX MNXR138067

97. 3-keto-L-gulonate 6-phosphate decarboxylase (KG6PDC), EC 4.1.1.85
   3-keto-L-gulonate-6-phosphate + H+ => CO2 + L-Xylulose 5-phosphate  (cytosol)
   Genes: UlaD or YiaQ
   Rhea 14353, 14356; KEGG R07125; MetaNetX MNXR100935

98. L-xylulose 5-phosphate 3-epimerase (X5PL3E), EC 5.-.-.-, 5.1.3.22
   L-Xylulose 5-phosphate => L-Ribulose 5-phosphate  (cytosol)
   Genes: UlaE
   Rhea 18498, 18500; KEGG R03244; MetaNetX MNXR105224

99. Cinnamate dioxygenase (CINNDO), EC 1.14.12.19
   Trans-Cinnamate + H+ + NADH + O2 => Cis-3-(3-carboxyethenyl)-3,5-cyclohexadiene-1,2-diol + NAD+  (cytosol)
   Genes: HcaE and HcaF and HcaC and HcaD
   Rhea 25060, 25058; KEGG R06783; MetaNetX MNXR96722

100. 2,3-dihydroxycinnamate dehydrogenase (DHCIND), EC 1.3.1.87
   Cis-3-(3-carboxyethenyl)-3,5-cyclohexadiene-1,2-diol + NAD+ => 2,3-dihydroxicinnamic acid + H+ + NADH  (cytosol)
   Genes: HcaB
   Rhea 25068, 25067; KEGG R06785; MetaNetX MNXR97378